A compound

## Properties
* Formula: C45H61ClN8O14
* Exact mass: 972.3996
* Mol weight: 973.46
* Sequence: 0 Gln  1 Thr  2 Hty  3 Ahp  4 Thr  5 Tyr  6 Ile (Cyclization: 1-6)
* Type: NRP
* Organism: Anabaena circinalis 90
* Gene: 0-1 adpA [UP:Q9K5M2]; 2-5 adpB [UP:Q9K5M1]; 6 adpD [UP:Q9K5L9]

Name of this compound: Anabaenopeptilide 90B
KEGG compound C15692

## Comment
* 0 Gln is modified by formyl. (i.e. Formylglutamine)
* 5 Tyr is modified by N-methyl-3'-chloro. (i.e. N-Methyl-3'-chlorothyrosine, Me(Cl)Tyr)

## Cross-references
* PubChem: 47205018
* ChEBI: 80027
* KNApSAcK: C00031596
* J-GLOBAL: J1.428.035I
